# Ceramide (t16:0)

SwissLipids class SLM:000399800.
Abbreviation: Cer(t16:0)
Synonyms: N-acyl-4-hydroxyhexadecasphinganine | N-acyl-hexadecaphytosphingosine
Parent class: Ceramide
Formula: C17H34NO4R
SMILES: CCCCCCCCCCCC[C@@H](O)[C@@H](O)[C@H](CO)NC([*])=O
ChEBI: CHEBI:82885
Lipid structures in the class: 85